Possible Homo sapiens genes, matched automatically to the figure's text: TRAF3, MFN2, BCL2L13, NOVA1

Caption: mRNA–miRNA correlation networks in DHAV-1-infected DEHs. a All differential expression of mRNA-miRNA pairs. b Differential miRNA-mRNA interaction networks in RIG-I-like receptor signaling pathway. c Differential miRNA-mRNA interaction networks in mitophagy. Red: upregulated miRNA. Yellow: downregulated miRNA. Blue: upregulated mRNA. Green: downregulated mRNA.
Paper: RNA-seq and microRNA association analysis to explore the pathogenic mechanism of DHAV-1 infection with DEHs. Weiran Wang, et al. Funct Integr Genomics. 2023;23(2):99. PMC10035973, F6
Pathway figure: RNA-seq and microRNA association analysis to explore the pathogenic mechanism of DHAV-1 infection with DEHs
